Organism: Brucella melitensis biotype 2 (strain ATCC 23457)

Sub-pathway: coproporphyrinogen-III from 5-aminolevulinate
Step 2 of 4: Porphobilinogen deaminase, gene hemC (BMEA_A1940), UniProt C0RFD1, EC 2.5.1.61
  4 porphobilinogen + H2O = hydroxymethylbilane + 4 NH4(+) [RHEA:13185]
  Cofactors: dipyrromethane
  Function: Tetrapolymerization of the monopyrrole PBG into the hydroxymethylbilane pre-uroporphyrinogen in several discrete steps.
  Evidence for the pathway: by sequence model
Step 4 of 4: Uroporphyrinogen decarboxylase, gene hemE (BMEA_A2127), UniProt C0RFV3, EC 4.1.1.37
  uroporphyrinogen III + 4 H(+) = coproporphyrinogen III + 4 CO2 [RHEA:19865]
  Location: Cytoplasm
  Function: Catalyzes the decarboxylation of four acetate groups of uroporphyrinogen-III to yield coproporphyrinogen-III.
  Evidence for the pathway: by sequence model

Sub-pathway: protoporphyrinogen-IX from coproporphyrinogen-III (O2 route)
Step 1 of 1: Oxygen-dependent coproporphyrinogen-III oxidase, gene hemF (BMEA_A1605), UniProt C0REI6, EC 1.3.3.3
  coproporphyrinogen III + O2 + 2 H(+) = protoporphyrinogen IX + 2 CO2 + 2 H2O [RHEA:18257]
  Cofactors: a divalent metal cation
  Location: Cytoplasm
  Evidence for the pathway: by sequence model

Pathway: protoporphyrin-IX biosynthesis (porphyrin-containing compound metabolism) in Brucella melitensis biotype 2 (strain ATCC 23457).
